UDP-β-L-arabinose biosynthesis I (from UDP-α-D-xylose)

Organisms with evidence: Sinorhizobium meliloti 1021, Arabidopsis thaliana
Source: MetaCyc

Identifier: PWY-63
Synonyms: UDP-β-L-arabinose biosynthesis I (from UDP-α-D-xylose); UDP-L-arabinose biosynthesis (de novo synthesis); UDP-L-arabinose biosynthesis I (from UDP-xylose)
Pathway class: UDP-sugar Biosynthesis
Part of: UDP-sugars interconversion
Linked pathways: UDP-α-D-xylose -> UDP-alpha-D-xylose biosynthesis
Expected taxonomic range: Rhizobiaceae; Embryophyta

Reactions in order:
1. UDP-α-D-xylose <=> UDP-β-L-arabinopyranose (EC 5.1.3.5; UDP-ARABINOSE-4-EPIMERASE-RXN)
   enzyme: UDP-xylose 4-epimerase [Sinorhizobium meliloti], encoded by uxe (Q92WA3)
   enzyme: UDP-D-xylose 4-epimerase, gene not recorded; inhibited by p-chloromercuriphenylsulfonate
   enzyme: UDP-D-xylose 4-epimerase [Arabidopsis thaliana], encoded by MUR4 (At1g30620)
   enzyme: UDP-D-xylose 4-epimerase [Arabidopsis thaliana], encoded by MUR4 (At1g30620); located in Golgi cisterna

Genes (2): uxe, MUR4
